Glucosamine--fructose-6-phosphate aminotransferase [isomerizing] (glmS, b3729, UniProt P17169); also called D-fructose-6-phosphate amidotransferase, GFAT, Glucosamine-6-phosphate synthase, Hexosephosphate aminotransferase, L-glutamine-D-fructose-6-phosphate amidotransferase

Organism: Escherichia coli K-12 MG1655
EC: 2.6.1.16
Location: Cytoplasm
General function: Involved in metabolic process
Specific function: Catalyzes the first step in hexosamine metabolism, converting fructose-6P into glucosamine-6P using glutamine as a nitrogen source

Reactions:
Fructose 6-phosphate + L-Glutamine => L-Glutamic acid + Glucosamine 6-phosphate + L-Glutamate
D-tagatofuranose 6-phosphate + L-Glutamine <=> D-glucosamine 6-phosphate + L-Glutamate

Pathways:
Alanine, aspartate and glutamate metabolism (ec00250); Amino sugar and nucleotide sugar metabolism (ec00520); Lipopolysaccharide biosynthesis (ec00540); Metabolic pathways (eco01100)

Metabolites:
D-tagatofuranose 6-phosphate; Fructose 6-phosphate; Glucosamine 6-phosphate; L-Glutamate; L-Glutamine

Gene Ontology:
Component: cell part; cytoplasm; intracellular part
Function: binding; carbohydrate binding; catalytic activity; glutamine-fructose-6-phosphate transaminase (isomerizing) activity; sugar binding; transaminase activity; transferase activity; transferase activity, transferring nitrogenous groups
Process: carbohydrate biosynthetic process; carbohydrate metabolic process; metabolic process; primary metabolic process

References:
PMID 9278503, PMID 7686882, PMID 3134953, PMID 3010949, PMID 1915361, PMID 16738553, PMID 8805567, PMID 6283361, PMID 2826397, PMID 10091662, PMID 9739095, PMID 6395859